# MRI1
Organism: Homo sapiens

Complexes listed under this subunit:
1. MRI1 x2 [PDB; PDB:4ldq, PDB:4ldr]